Bradykinin degradation by ACE and bradykin-binding to its receptor (Human)
Organism: Homo sapiens
Type: Gene Ontology causal activity model

Activities in causal order:
1. peptidyl-dipeptidase activity, enabled by ACE [direct assay: PMID 6055465, PMID 7683654]
   input: KNG1 [PMID 6055465, PMID 7683654]
   occurs in: extracellular region [PMID 11274151]
   part of: bradykinin catabolic process [PMID 6055465, PMID 7683654]
   is causally upstream of, negative effect (-) step 2 (KNG1 hormone activity) [direct assay: PMID 6055465, PMID 7683654]

2. hormone activity, enabled by KNG1 [direct assay: PMID 1314587, PMID 1329734]
   input: BDKRB2 [PMID 1314587, PMID 1329734]
   occurs in: extracellular region [PMID 3488317]
   part of: vasodilation [PMID 4322742, PMID 6055465]
   directly positively regulates (+) step 3 (BDKRB2 bradykinin receptor activity) [direct assay: PMID 1314587, PMID 1329734]

3. bradykinin receptor activity, enabled by BDKRB2 [direct assay: PMID 1314587, PMID 1329734]
   input: KNG1 [PMID 1314587, PMID 1329734]
   occurs in: plasma membrane [PMID 7916737]
   part of: vasodilation [PMID 4322742, PMID 6055465]

Gene products: ACE, BDKRB2, KNG1